Caption: Mechanism of action of COX-2 in creating immunosuppressive tumor microenvironment The upregulated COX-2 expression creates an inflammatory microenvironment in WTs which is may be mediated by enhanced p-ERK signaling leading to activation of HIF-1α target genes via p-STAT3. In another way, COX-2 can also activate the expression of HIF-1α through its enzymatic product prostaglandin E2. HIF-1α can also directly upregulate expression of COX-2 during hypoxia and thus form a feedback loop to continually activate the COX-2 pathway. Hence, it may be assumed that COX-2 affects the inflammation, hyperproliferation, and angiogenesis and immunosuppression (Tregs,PDCs) in WTs by IGF2 induced COX-2 mediated p-ERK1/2 pathway.
Paper: Role of Cyclooxygenase-2 Pathway in Creating an Immunosuppressive Microenvironment and in Initiation and Progression of Wilms' Tumor. Paramahamsa Maturu, et al. Neoplasia. 2017 Mar;19(3):237-249. PMC6197604, F11
Pathway figure: Role of Cyclooxygenase-2 Pathway in Creating an Immunosuppressive Microenvironment and in Initiation and Progression of Wilms' Tumor
